MNXR143269: reaction in the MetaNetX namespace

Reaction: alpha,alpha-trehalose + octadecanoate + 4 Tri-methyl lignoceric acid = Penta-acyl trehalose + 5 H2O
Not balanced or not checked.

The same reaction in each source database:
- BiGG PATS: 5 H2O H2O + Penta-acyl trehalose = 5 H+ + Octadecanoate (n-C18:0) + Trehalose + 4 Tri-methyl lignoceric acid
